benzoate biosynthesis III (CoA-dependent, non-β-oxidative)

5 reactions in ModelSEED biochemistry, ordered through shared intermediates.

1. L-phenylalanine ammonia-lyase (trans-cinnamate-forming) (rxn00495): L-Phenylalanine <=> NH3 + (E)-Cinnamate. EC 4.3.1.24, 4.3.1.25, 4.3.1.5; dG'0 -1.0 +/- 0.2 kcal/mol (openTECR)
2. trans-Cinnamate:CoA ligase (AMP-forming) (rxn01613): ATP + CoA + (E)-Cinnamate <=> PPi + AMP + Cinnamoyl-CoA. EC 6.2.1.-, 6.2.1.12
3. RXN-2002.c (rxn20691): H2O + Cinnamoyl-CoA <=> Hydroxycinnamoyl-CoA. dG'0 -0.6 +/- 0.4 kcal/mol (eQuilibrator)
4. RXN-11278.c (rxn21603): Hydroxycinnamoyl-CoA <=> Acetyl-CoA + Benzaldehyde. dG'0 0.1 +/- 0.3 kcal/mol (eQuilibrator)
5. Benzaldehyde:NAD+ oxidoreductase (rxn01032): H2O + NAD + Benzaldehyde => NADH + 2 H+ + Benzoate. EC 1.2.1.28, 1.2.1.29; dG'0 -8.2 +/- 0.4 kcal/mol (eQuilibrator)

Classes: Benzoate Biosynthesis; Aromatic Compound Biosynthesis

Contains: trans-cinnamoyl-CoA biosynthesis